A lipid-related gene of Rattus norvegicus (LIPID MAPS Proteome Database).

Summary: expressed in neonatal interphotoreceptor matrix; may play a role in retinal development [RGD, Feb 2006]
Function: Intracellular transport of retinol.
Similarity: Belongs to the calycin superfamily. Fatty-acid binding protein (FABP) family
Subcellular Location: Cytoplasm.
KEGG pathways: Vitamin digestion and absorption
Reactome pathways: Disease; Diseases associated with visual transduction; Retinoid metabolism and transport; Signal Transduction; Visual phototransduction
GO function: retinal binding (IEA); retinol binding (IDA); transporter activity (IEA)
GO process: retinol metabolic process (TAS)
GO component: cytosol (IDA)
Domains: Calycin; Calycin-like; Cytosolic fatty-acid binding; Lipocalin/cytosolic fatty-acid binding domain

The entry described above is Rbp2, retinol binding protein 2, cellular (Rattus norvegicus).